MNXR157936: Lumped glycosyltransferase reactions group O:39: rhamnosyltransferase, tyvelose transferase, paratose transferase [...]

Reaction: N-acetyl-alpha-D-galactosaminyl-diphospho-ditrans,octacis-undecaprenol + UDP-N-acetyl-beta-L-quinovosamine + GDP-alpha-D-mannose + GDP-L-fucose = Periplasmic O antigen group O:39 repeat unit on undecaprenyl diphosphate carrier + UDP + 2 GDP
Not balanced or not checked.

The same reaction in each source database:
- BiGG GTLOA39 (Lumped glycosyltransferase reactions group O:39: rhamnosyltransferase, tyvelose transferase, paratose transferase [...]): 2 GDP C10H12N5O11P2 + UDP C9H11N2O12P2 + Periplasmic O antigen group O:39 repeat unit on undecaprenyl diphosphate carrier = GDP-L-fucose + GDP-D-mannose + N-acetyl-alpha-D-galactosaminyl-diphospho-ditrans,octacis-undecaprenol + UDP-N-acetyl-beta-L-quinovosamine
